Gluconeogenesis in Komagataella pastoris (Yeast) (Pichia pastoris)

Class: Carbohydrate biosynthesis

Member: Pyruvate carboxylase, gene PYC1, UniProt P78992, EC 6.4.1.1
  hydrogencarbonate + pyruvate + ATP = oxaloacetate + ADP + phosphate + H(+) [RHEA:20844]
  Cofactors: biotin, Zn(2+)
  Location: Cytoplasm
  Function: Pyruvate carboxylase catalyzes a 2-step reaction, involving the ATP-dependent carboxylation of the covalently attached biotin in the first step and the transfer of the carboxyl group to pyruvate in the second.
